MNXR143181: Inositol phosphorylceramide synthase ceramide 3 26C (yeast specific)

Reaction: 1 2 Diacylglycerol (yeast specific) (MNXM1012) + Inositol phosphorylceramide ceramide 3 26C (yeast specific) (MNXM11889) = Phosphatidyl 1D myo inositol (yeast specific) (MNXM2273) + 100 Ceramide 3 Phytosphingosinen C260OH (MNXM5081)
Not balanced or not checked.
Compounds:
- 1 2 Diacylglycerol (yeast specific) (MNXM1012; biggM:12dgr_SC)
- Inositol phosphorylceramide ceramide 3 26C (yeast specific) (MNXM11889; biggM:ipc326_SC)
- Phosphatidyl 1D myo inositol (yeast specific) (MNXM2273; biggM:ptd1ino_SC)
- Ceramide 3 Phytosphingosinen C260OH (MNXM5081; biggM:cer3_26)

The same reaction in each source database:
- BiGG IPCS326_SC (Inositol phosphorylceramide synthase ceramide 3 26C (yeast specific)): 0.01 1 2 Diacylglycerol  yeast specific C3540H6644O500 + 0.01 Inositol phosphorylceramide  ceramide 3  26C   yeast specific C5000H9900N100O1300P100 = Ceramide 3  Phytosphingosinen C260OH  C44H89NO5 + 0.01 Phosphatidyl 1D myo inositol  yeast specific C4140H7644O1300P100
